EEF2 (eukaryotic translation elongation factor 2)
Signalling relations curated in SPIKE. Organism: Homo sapiens.

Upstream: AMPK inhibits (-) EEF2 by phosphorylation [White-Gilbertson 2008, PMID 18353705]
Interacts with: DISC1 (Y2H) [PMID 17043677, 17145710]; TP53 (IP) [PMID 16713569]; GRB2 (Y2H) [PMID 17145710]; GSPT1 (IP) [PMID 16713569]; NDRG1 (Y2H) [PMID 17145710, 17220478]; YWHAZ [PMID 15161933]; RAD23A [PMID 16712842]; HSP90AB1 (Y2H) [PMID 16263121, 17145710]